atranorin biosynthetic gene cluster (FunBGCs FBGC00199)

Organism: Stereocaulon alpinum
Core enzymes: NR-PKS

Genes, in cluster order
- atr4 (QXF68950.1): major facilitator superfamily transporter Atr4
- atr3 (QXF68951.1): methyltransferase Atr3
- atr2 (QXF68952.1): cytochrome P450 monooxygenase Atr2
- atr1 (QXF68953.1): polyketide synthase Atr1

References: PMID 34154413, doi:10.1128/mBio.01111-21